Organism: Homo sapiens
Source: CollecTRI2
Regulator class: candidate transcription cofactor
Content: signed links from curated resources and from text mining of abstracts (ExTRI2); counts in brackets are statements of an increase or a decrease

Activated targets (18):
- AMFR (autocrine motility factor receptor): ExTRI2; PMID 26424800
- APLP2 (amyloid beta precursor like protein 2): ExTRI2 (3 up, 0 down); PMID 22641691
- BBC3 (BCL2 binding component 3): ExTRI2 (2 up, 0 down); PMID 17403783
- BCL2 (BCL2 apoptosis regulator): ExTRI2; PMID 29706626
- BRCA1 (BRCA1 DNA repair associated): ExTRI2; PMID 18765639
- FASLG (Fas ligand): ExTRI2; PMID 32991875
- GET4 (guided entry of tail-anchored proteins factor 4): ExTRI2; PMID 23723067
- GZMB (granzyme B): ExTRI2; PMID 34968777
- HLA-DMA (major histocompatibility complex, class II, DM alpha): ExTRI2; PMID 21940994
- IFNG (interferon gamma): ExTRI2; PMID 34968777
- MDM2 (MDM2 proto-oncogene): ExTRI2; PMID 31647545, 29706626
- MYC (MYC proto-oncogene, bHLH transcription factor): ExTRI2; PMID 18765639
- PINK1 (PTEN induced kinase 1): ExTRI2 (2 up, 2 down); PMID 32332095, 33522017
- PRNP (prion protein (Kanno blood group)): ExTRI2; PMID 24629137
- SLC2A4 (solute carrier family 2 member 4): ExTRI2; PMID 31911483
- TNF (tumor necrosis factor): ExTRI2; PMID 34968777
- TP53 (tumor protein p53): ExTRI2; PMID 21041953, 31647545, 33522017, 24591579
- UBL4A (ubiquitin like 4A): ExTRI2; PMID 23723067

Repressed targets (19):
- RAB8A (RAB8A, member RAS oncogene family): ExTRI2; PMID 30804014
- RUNX2 (RUNX family transcription factor 2): ExTRI2; PMID 22130070
- ID1 (inhibitor of DNA binding 1): ExTRI2 (0 up, 2 down); PMID 22130070
- LAG3 (lymphocyte activating 3): ExTRI2; PMID 22863785
- SMAD6 (SMAD family member 6): ExTRI2; PMID 22130070
- HSPA2 (heat shock protein family A (Hsp70) member 2): ExTRI2 (1 up, 1 down); PMID 18678708, 26153132
- HSPA4 (heat shock protein family A (Hsp70) member 4): ExTRI2 (1 up, 2 down); PMID 19357808, 11587531, 11230127
- CDKN1A (cyclin dependent kinase inhibitor 1A): ExTRI2 (2 up, 2 down); PMID 17403783, 34704338, 22761665
- MAVS (mitochondrial antiviral signaling protein): ExTRI2; PMID 35543156, 36045679
- CCL2 (C-C motif chemokine ligand 2): ExTRI2; PMID 25580684
- SMAD7 (SMAD family member 7): ExTRI2; PMID 22130070
- NCR3 (natural cytotoxicity triggering receptor 3): ExTRI2; PMID 28197361
- IGKV1-27 (immunoglobulin kappa variable 1-27): ExTRI2; PMID 25580684
- HAVCR2 (hepatitis A virus cellular receptor 2): ExTRI2; PMID 22863785
- ADGRL1 (adhesion G protein-coupled receptor L1): ExTRI2; PMID 20713601
- PBX3 (PBX homeobox 3): ExTRI2; PMID 22863785
- SP7 (Sp7 transcription factor): ExTRI2; PMID 22130070
- IL6 (interleukin 6): ExTRI2; PMID 25580684
- PRDM1 (PR/SET domain 1): ExTRI2 (0 up, 2 down); PMID 33931442, 22863785

Targets with no sign in the literature, given a positive sign by the database's default rules (11):
- AGFG1 (ArfGAP with FG repeats 1): ExTRI2; PMID 30804014
- AIFM1 (apoptosis inducing factor mitochondria associated 1): ExTRI2; PMID 18056262
- ATG7 (autophagy related 7): ExTRI2; PMID 24591579
- CCNA2 (cyclin A2): ExTRI2; PMID 22761665
- CIITA (class II major histocompatibility complex transactivator): ExTRI2; PMID 21940994
- DOT1L (DOT1 like histone lysine methyltransferase): ExTRI2; PMID 22373577
- G0S2 (G0/G1 switch 2): ExTRI2; PMID 31371451
- HLA-A (major histocompatibility complex, class I, A): ExTRI2; PMID 29109525
- HSP90AA1 (heat shock protein 90 alpha family class A member 1): ExTRI2; PMID 21041953
- RNF126 (ring finger protein 126): ExTRI2; PMID 24981174
- ZNF395 (zinc finger protein 395): ExTRI2; PMID 19018758

Regulator: BAG6 (BAG cochaperone 6)
